MNXR159531: Acylglycerol lipase extracellular nC181d9

Reaction: 1 Acyl sn glycerol nC181d9 (MNXM1091643) + H2O (WATER) = (9Z)-octadecenoate (MNXM1364393) + glycerol (MNXM89612)
Not balanced or not checked.
Compounds:
- 1 Acyl sn glycerol nC181d9 (MNXM1091643; biggM:1ag181d9)
- H2O (WATER; mnx:WATER), H2O, charge 0, SMILES [H]O[H]
- (9Z)-octadecenoate (MNXM1364393; chebi:30823), C18H33O2, charge -1, SMILES CCCCCCCC/C=C\CCCCCCCC(=O)[O-]
- glycerol (MNXM89612; chebi:17754), C3H8O3, charge 0, SMILES OCC(O)CO

The same reaction in each source database:
- BiGG MAGLIPA181d9ex (Acylglycerol lipase extracellular nC181d9): Glycerol + H+ + Octadecenoate (n-C18:1) = H2O H2O + 1 Acyl sn glycerol  nC181d9
